Organism: Homo sapiens

Ligands in cell-cell communication lists:
- FGF23 (Fibroblast growth factor 23): listed by CellTalkDB, ConnectomeDB2025, connectomeDB2020; secreted ligand; inferred from the human pair; PMID 30451736, 30605400
- FGFR1 (Fibroblast growth factor receptor 1): listed by Cellinker (via LIANA); most lists have ligand and receptor the other way round
- FGFR3 (Fibroblast growth factor receptor 3): listed by Cellinker (via LIANA)
- FGFR4 (Fibroblast growth factor receptor 4): listed by Cellinker (via LIANA)

Receptor: KL
Protein name: Klotho